Pathway figure: Molecular Targeting of the Human Epidermal Growth Factor Receptor-2 (HER2) Genes across Various Cancers
Paper: Molecular Targeting of the Human Epidermal Growth Factor Receptor-2 (HER2) Genes across Various Cancers. Elizabeth Rubin, et al. Int J Mol Sci. 2024 Jan;25(2). PMC10816365, F1
Automatic matches of the figure's words to Homo sapiens gene names (unchecked): EGFR, ERBB3, ERBB2, ERBB4, EPHB2, MAPK1, MAPK3, PIK3CG, AKT1, AKT2, AKT3, MTOR

Caption: Downstream signaling pathway of the HER2 receptor
